14-methoxymetopon
Mus musculus, Comparative Toxicogenomics Database, MeSH C081949

Interactions in context:
- 14-methoxymetopon binds to and results in increased activity of OPRM1 protein (PMID 19800397)
- 14-methoxymetopon inhibits the reaction [Enkephalin, Ala(2)-MePhe(4)-Gly(5)- binds to OPRM1 protein] (PMID 19800397)
